# Copper gluconate (USP)
KEGG drug D02395

Properties:
  Formula: (C6H11O7)2. Cu
  Exact mass: 453.0306
  Mol weight: 453.8407

Efficacy:
  Supplement (copper)

Comment:
  Same as: C12278

Cross-references:
  CAS: 527-09-3
  PubChem: 7849454
  ChEBI: 31431
  LigandBox: D02395
  NIKKAJI: J6.667B
